MNXR179270: 1.14.13.79-RXN

Reaction: NADP(+) + ent-7alpha-hydroxykaur-16-en-19-oate = ent-kaur-16-en-19-oate + O2 + NADPH
Not balanced or not checked.
EC numbers: 1.14.13.79 (Transferred entry: 1.14.14.107)

The same reaction in each source database:
- ModelSEED rxn30559 (1.14.13.79-RXN; reac_13): NADPH + O2 + Kaurenic acid = NADP + (-)-Kaur-16-en-7beta-ol-19-oic acid
